A biochemical reaction

Equation
Nucleoside triphosphate + AMP <=> NDP + ADP

Compounds
ADP (C00008, C10H15N5O10P2)
AMP (C00020, C10H14N5O7P)
Nucleoside triphosphate (C00201, C5H12O13P3R)
NDP (C00454, C5H11O10P2R)

Substrate-product pairs
ADP / AMP (RC00002)
Nucleoside triphosphate / NDP (RC00002)

Pathways
Purine metabolism (map00230)
Biosynthesis of secondary metabolites (map01110)
Nucleotide metabolism (map01232)
Biosynthesis of cofactors (map01240)

Modules
Adenine ribonucleotide biosynthesis, IMP => ADP,ATP (M00049)

Name of this reaction: nucleoside-triphosphate:AMP phosphotransferase
KEGG reaction R00333

Enzymes
nucleoside-triphosphate---adenylate kinase (EC 2.7.4.10)

Orthologs
nucleoside-triphosphate--adenylate kinase (AK3, K00944): human AK3; budding yeast ADK2

Comment
general reaction

Cross-references
RHEA: 13752
